RHEA:79991: a ganglioside GM1 + UDP-N-acetyl-alpha-D-galactosamine = a ganglioside GalNAc-GM1 + UDP + H(+)

Participants:
- a ganglioside GM1 [α-N-acetylneuraminosyl-(2→3)-[β-D-galactosyl-(1→3)-N-acetyl-β-D-galactosaminyl-(1→4)]-β-D-galactosyl-(1→4)-β-D-glucosyl-(1↔1')-ceramide(1−)]: CHEBI:82639; formula C41H66N3O31R2, charge -1; SMILES *C(=O)N[C@@H](CO[C@@H]1O[C@H](CO)[C@@H](O[C@@H]2O[C@H](CO)[C@H](O[C@@H]3O[C@H](CO)[C@H](O)[C@H](O[C@@H]4O[C@H](CO)[C@H](O)[C@H](O)[C@H]4O)[C@H]3NC(C)=O)[C@H](O[C@]3(C(=O)[O-])C[C@H](O)[C@@H](NC(C)=O)[C@H]([C@H](O)[C@H](O)CO)O3)[C@H]2O)[C@H](O)[C@H]1O)[C@@H](*)O
- UDP-N-acetyl-alpha-D-galactosamine [UDP-N-acetyl-α-D-galactosamine(2−)]: CHEBI:67138; formula C17H25N3O17P2, charge -2; SMILES CC(=O)N[C@H]1[C@@H](OP(=O)([O-])OP(=O)([O-])OC[C@H]2O[C@@H](n3ccc(=O)[nH]c3=O)[C@H](O)[C@@H]2O)O[C@H](CO)[C@H](O)[C@@H]1O
- a ganglioside GalNAc-GM1 [N-acetyl-β-D-galactosaminyl-(1→4)-β-D-galactosyl-(1→3)-N-acetyl-β-D-galactosaminyl-(1→4)-[N-acetyl-α-neuraminosyl-(2→3)]-β-D-galactosyl-(1→4)-β-D-glucosyl-(1↔1')-ceramide(1−)]: CHEBI:141804; formula C49H79N4O36R2, charge -1; SMILES [1*][C@@H](O)[C@H](CO[C@@H]1O[C@H](CO)[C@@H](O[C@@H]2O[C@H](CO)[C@H](O[C@@H]3O[C@H](CO)[C@H](O)[C@H](O[C@@H]4O[C@H](CO)[C@H](O[C@@H]5O[C@H](CO)[C@H](O)[C@H](O)[C@H]5NC(C)=O)[C@H](O)[C@H]4O)[C@H]3NC(C)=O)[C@H](O[C@]3(C(=O)[O-])C[C@H](O)[C@@H](NC(C)=O)[C@H]([C@H](O)[C@H](O)CO)O3)[C@H]2O)[C@H](O)[C@H]1O)NC([2*])=O
- UDP [UDP(3−)]: CHEBI:58223; formula C9H11N2O12P2, charge -3; SMILES O=c1ccn([C@@H]2O[C@H](COP(=O)([O-])OP(=O)([O-])[O-])[C@@H](O)[C@H]2O)c(=O)[nH]1
- H(+) [hydron]: CHEBI:15378; formula H, charge 1; SMILES [H+]
Reaction SMILES (left to right): *C(=O)N[C@@H](CO[C@@H]1O[C@H](CO)[C@@H](O[C@@H]2O[C@H](CO)[C@H](O[C@@H]3O[C@H](CO)[C@H](O)[C@H](O[C@@H]4O[C@H](CO)[C@H](O)[C@H](O)[C@H]4O)[C@H]3NC(C)=O)[C@H](O[C@]3(C(=O)[O-])C[C@H](O)[C@@H](NC(C)=O)[C@]([H])([C@H](O)[C@H](O)CO)O3)[C@H]2O)[C@H](O)[C@H]1O)[C@@H](*)O.CC(=O)N[C@H]1[C@@H](OP(=O)([O-])OP(=O)([O-])OC[C@H]2O[C@@H](N3C=CC(=O)NC3=O)[C@H](O)[C@@H]2O)O[C@H](CO)[C@H](O)[C@@H]1O>>[1*][C@@H](O)[C@H](CO[C@@H]1O[C@H](CO)[C@@H](O[C@@H]2O[C@H](CO)[C@H](O[C@@H]3O[C@H](CO)[C@H](O)[C@H](O[C@@H]4O[C@H](CO)[C@H](O[C@@H]5O[C@H](CO)[C@H](O)[C@H](O)[C@H]5NC(C)=O)[C@H](O)[C@H]4O)[C@H]3NC(C)=O)[C@H](O[C@]3(C(=O)[O-])C[C@H](O)[C@@H](NC(C)=O)[C@]([H])([C@H](O)[C@H](O)CO)O3)[C@H]2O)[C@H](O)[C@H]1O)NC([2*])=O.O=C1C=CN([C@@H]2O[C@H](COP(=O)([O-])OP(=O)([O-])[O-])[C@@H](O)[C@H]2O)C(=O)N1.[H+]
Status: preliminary, chemically balanced.
Comment: Both compounds have been experimentally shown but not their conversion. Based on the Beta-1,4 N-acetylgalactosaminyltransferase catalytic activity of enzymes such as B4GALNT1 (Q00973) we infer this reaction takes place.
General form of 1 reaction(s):
- a ganglioside GM1 (d18:1(4E)) + UDP-N-acetyl-alpha-D-galactosamine = a ganglioside GalNAc-GM1 (d18:1(4E)) + UDP + H(+) (RHEA:79995)
